# Deleted entry
EC 4.1.2.39
Class: Lyases > Carbon-carbon lyases > Aldehyde-lyases

Comment:
Deleted entry: hydroxynitrilase. The enzyme is identical to EC 4.1.2.37, hydroxynitrilase

History:
EC 4.1.2.39 created 1999, deleted 2007
